Caption: A model of CFTR-EBP50-β2AR signaling. CFTR, β2AR, and EBP50 can exist as a complex at the apical surface of epithelial cells. G protein (G) can be associated with β2AR (data not shown; ref. ) and protein kinase A (PKA) anchored to AKAP via ezrin () and is likely to be in the complex. On agonist activation of the receptor, adenylate cyclase is stimulated through the Gs pathway (), leading to an increase in highly compartmentalized cAMP. This increased local concentration of cAMP leads to the activation of PKA, which is in close proximity to CFTR (), leading to a compartmentalized and specific signaling of the channel. Phosphorylation disrupts the complex, leading to the receptor-based activation of CFTR.
Paper: A macromolecular complex of β2 adrenergic receptor, CFTR, and ezrin/radixin/moesin-binding phosphoprotein 50 is regulated by PKA. Anjaparavanda P. Naren, et al. Proc Natl Acad Sci U S A. 2003 Jan 7;100(1):342-346. PMC140971, Figure 5
Pathway figure: CFTR-EBP50B2AR signaling
